Curated chemical-gene interactions, Comparative Toxicogenomics Database
Organism: Homo sapiens

The compound results in decreased expression of mRNA:
- CYP7B1 (PMID 16630558)

The compound binds to protein:
- HSD11B1 (PMID 25526675)

The compound affects the expression of mRNA alternative form:
- PRKACB (PMID 16949795)

The compound affects the expression of protein alternative form:
- PRKACB (PMID 16949795)

Interactions in context:
- AKR1C2 protein results in increased chemical synthesis of the compound (PMID 11158055, 17170221)
- AKR1C4 protein results in increased chemical synthesis of the compound (PMID 11158055)
- the compound analog binds to and results in increased activity of ESR1 protein (PMID 17003281)
- the compound binds to and results in increased activity of ESR1 protein (PMID 17003281)
- Fulvestrant inhibits the reaction [the compound analog binds to and results in increased activity of ESR1 protein] (PMID 17003281)
- Fulvestrant inhibits the reaction [the compound binds to and results in increased activity of ESR1 protein] (PMID 17003281)
- the compound analog binds to and results in increased activity of ESR2 protein (PMID 17003281)
- the compound binds to and results in increased activity of ESR2 protein (PMID 17003281)
- Fulvestrant inhibits the reaction [the compound analog binds to and results in increased activity of ESR2 protein] (PMID 17003281)
- Fulvestrant inhibits the reaction [the compound binds to and results in increased activity of ESR2 protein] (PMID 17003281)
- [the compound co-treated with NAD] binds to HSD11B1 protein (PMID 25526675)
- [the compound co-treated with NAD] binds to HSD17B10 protein (PMID 25526675)
- UGT2B15 protein results in increased glucuronidation of the compound (PMID 8399210)
- UGT2B15 protein results in increased metabolism of the compound (PMID 7835232)
- UGT2B15 protein SNP results in increased metabolism of the compound (PMID 12386133)
- UGT2B17 protein results in increased metabolism of the compound (PMID 8798464)

Compound: Androstane-3,17-diol (MeSH D015113)
